Kinase or kinase group: IGF1R (insulin-like growth factor I receptor)
Species: Mus musculus
Database: Phospho.ELM

Substrates and sites (2):
- Igf1r (insulin-like growth factor I receptor): Y974 NNSRLGNGVLYASVNPEYFSA; Y981 GVLYASVNPEYFSAADVYVPD; Y1163 IGDFGMTRDIYETDYYRKGGK; Y1167 GMTRDIYETDYYRKGGKGLLP; Y1168 MTRDIYETDYYRKGGKGLLPV; Y1352 LRASFDERQPYAHMNGGRANE; PMID 8940173, 9480911
- Crk (Crk proto-oncogene, adaptor protein): Y221 QPLGGPEPGPYAQPSVNTPLP; PMID 9480911

Sites on further substrates, whose names and species are missing from this copy:
- Y608 DSSNLHTDDGYMPMSPGVAPV; Y628 VPSNRKGNGDYMPMSPKSVSA; Y658 RHPQRVDPNGYMMMSPSGSCS; Y727 GGKLLPCTGDYMNMSPVGDSN; Y895 HPPEPKSPGEYVNIEFGSGQP; Y939 APREETGSEEYMNMDLGPGRR; Y987 TRSVPNSRGDYMTMQIGCPRQ; Y1172 AAGGLEKSLNYIDLDLVKDVK; PMID 11572799, 8530377
